Organism: Rippkaea orientalis (strain PCC 8801 / RF-1) (Cyanothece sp. (strain PCC 8801))

Sub-pathway: heme O from protoheme
Step 1 of 1: Protoheme IX farnesyltransferase, gene ctaB (PCC8801_0255), UniProt B7K336, EC 2.5.1.141
  heme b + (2E,6E)-farnesyl diphosphate + H2O = Fe(II)-heme o + diphosphate [RHEA:28070]
  Location: Cell inner membrane; Multi-pass membrane protein
  Evidence for the pathway: by sequence model

Pathway: heme O biosynthesis (porphyrin-containing compound metabolism) in Rippkaea orientalis (strain PCC 8801 / RF-1) (Cyanothece sp. (strain PCC 8801)).
